YLDV 134R protein
KEGG ortholog K23426

Pathways:
  Viral protein interaction with cytokine and cytokine receptor (map04061)

Functional classification:
  KEGG Orthology (KO) > Brite Hierarchies > Viral protein families > Viral proteins
  Viral proteins > dsDNA viruses > Poxviridae
  Viral network perturbations [br03223.html] > Cytokine-cytokine receptor interaction

References:
  Bartlett NW et al. A new member of the interleukin 10-related cytokine family encoded by a poxvirus. J Gen Virol 85:1401-12 (2004) PMID:15166422
